Complex: AR-TGFB1I1 complex
Species: Homo sapiens
Database: CORUM
Description: TGFB1I1 (ARA55) binds to the AR-LBD in a ligand-dependent manner and relies on three LIM domains in its C-terminal half for this interaction. ARA55 enhances transcriptional activity of the AR (PMID: 17940184). Interaction between ARA55 and AR is ligand-dependent.
Synonyms: AR-ARA55 complex
Functions: nucleus; response to testosterone; positive regulation of DNA-templated transcription; cellular response to steroid hormone stimulus
Drugs: Using chloramphenicol acetyltransferase (CAT) activity experiments in DU145 cells or PC-3 cells, it was shown that (the non-FDA approved drug) dihydrotestosterone (DHT) increases formation and activity of the AR-TGFB1I1 complex (PMID: 10075738).
Cell line: DU145 cells
Purification: two hybrid; coimmunoprecipitation
Reference: PMID 10075738

Subunits (2):
- AR (androgen receptor): Androgen receptor
- TGFB1I1 (transforming growth factor beta 1 induced transcript 1): Transforming growth factor beta-1-induced transcript 1 protein
